1,3-β-D-glucan biosynthesis

Organisms with evidence: Arabidopsis thaliana, Arabidopsis thaliana, Hordeum vulgare, Oryza sativa, Triticum aestivum
Source: PlantCyc 17.0

Reactions in order:
1. UDP-α-D-glucose + a 1,3-β-D-glucan => a 1,3-β-D-glucan + UDP (EC 2.4.1.34; 13-BETA-GLUCAN-SYNTHASE-RXN)
   enzyme: 1,3-beta-glucan synthase [Triticum aestivum], encoded by GSL; evidence: PMID 16777426. Note: A cDNA clone was isolated from of Triticum aestivum tissues collected 7 days after anthesis. The cDNA encoded a callose synthase, named GSL 8, this was expressed in a non-organ specific manner, unlike the other GSL enzymes, which were developmentally regulated and specific to organs.
   enzyme: callose synthase [Arabidopsis thaliana], encoded by AT1G06490; evidence: PMID 21098675, 21175885. Note: CalS7 (Callose Synthase 7), aslo known as GSL7 (Glucan Synthase-Like 7), appears to function as a callose synthase enzyme based on the reduced amount of callose observed in the sieve plates of gsl7(calS7) mutants [PMID 21098675, 21175885]. Sieve plates connect adjacent phloem cells together and the size and distribution of the callose-lined pores are important determinants of the flow of nutrients through the phloem of Arabidopsis plants. GSL7 / CalS7 transcripts are expressed in the sieve elements of phloem. The slowed assimilate transport measured in gsl7 mutants may contribute to their reduced inflorescence growth. Interestingly, CalS7 is co-expressed with two sucrose synthase genes in the phloem (SUS5 and SUS6) indicating that these two enzymes may play a special role in supplying the UDP-D-glucose required for callose formation by CalS7. Wound-induced callose deposition as well as pollen formation are also compromised in cs7 mutants indicating that these other processes also involve the activity of the CalS7 enzyme.
   enzyme: callose synthase [Hordeum vulgare], encoded by GSL1; evidence: PMID 14756318. Note: A cDNA clone was isolated from suspension cultures of Hordeum vulgare callus. The cDNA was recombinantly expressed in E.coli and purified and characterized. The cDNA encoded a callose synthase designated CS17. Polyclonal antibodies were raised against CS17 and the anti-serum was purified by affinity chromatography.

Genes (3): GSL, AT1G06490, GSL1

Identifier: PWY-6773
Pathway class: Polysaccharide Biosynthesis
Expected taxonomic range: Opisthokonta; Viridiplantae
References: PMID 14555698, 19410266, 19286936, 18315544, 16021399, 11785931, 19816126

Summary:
Cell walls of higher plants contain callose, which is a linear homopolysaccharide made up a 1,3-β-D-glucan with β-1,6 branches. Callose plays an important role in many processes associated with plant development and in response to environmental stimuli in the form of abiotic and biotic stresses. Callose is also a transitory component of cell plate involved in the formation of new walls during cell division. It is a structural component of plasmodesmatal canals, and is also found in developing cell walls of fibre cells and cotton seed hairs [PMID 19410266]. The source for the sugar units for callose biosynthesis is UDP-D-glucose, and the main enzyme in callose biosynthesis is callose synthase. The molecular mechanism underlying callose biosynthesis is still poorly understood. Molecular studies have revealed a set of genes in Arabidopsis genome that catalyze and degrade callose [PMID 19286936]. 12 glucan synthase like (GSL) genes appear to be involved in male gametogenesis in Arabidopsis [PMID 18315544]. Two genes, GSL1 and GSL5, are also known to play a role in pollen development and fertility [PMID 16021399]. Callose is degraded by β-1,3-glucanases [PMID 11785931]. See [PMID 19816126] for a review.
